nisin (cpd23336) in ModelSEED biochemistry

formula C143H234N42O37S7, charge 4, mass 3350.0; SMILES C=C(NC(=O)C(NC(=O)C(Cc1cnc[nH]1)NC(=O)C(NC(=O)C(CO)NC(=O)C1CSC(C)C2NC(=O)C(C)NC(=O)C(NC(=O)C(CCCC[NH3+])NC(=O)C(CCSC)NC(=O)C(CC(N)=O)NC(=O)C3CSC(C)C(NC(=O)C(CCCC[NH3+])NC(=O)C4CSC(C)C(NC(=O)C5CSCC(NC(=O)/C(=C/C)NC(=O)C([NH3+])C(C)CC)C(=O)NC(C(C)CC)C(=O)NC(=C)C(=O)NC(CC(C)C)C(=O)N5)C(=O)N5CCCC5C(=O)NCC(=O)N4)C(=O)NCC(=O)NC(C)C(=O)NC(CC(C)C)C(=O)NC(CCSC)C(=O)NCC(=O)N3)C(C)SCC(NC2=O)C(=O)NC(Cc2c[nH+]c[nH]2)C(=O)N1)C(C)CC)C(C)C)C(=O)NC(CCCC[NH3+])C(=O)[O-]; InChIKey NVNLLIYOARQCIX-GSJOZIGCSA-R

MetaCyc CPD-12301

Formed in:
- H2O [inside] + ATP [inside] + nisin [inside] => ADP [inside] + Phosphate [inside] + H+ [inside] + nisin [outside] (rxn18709, EC 3.6.3.44)